Reaction: NADH + octadecanoyl-CoA + H(+) + O2 = (2E)-octadecenoyl-CoA + NAD(+) + 2 H2O
Mass and charge balanced.
Compounds:
- NADH (MNXM10; chebi:57945), C21H27N7O14P2, charge -2, SMILES NC(=O)C1=CN([C@@H]2O[C@H](COP(=O)([O-])OP(=O)([O-])OC[C@H]3O[C@@H](N4C=NC5=C4N=CN=C5N)[C@H](O)[C@@H]3O)[C@@H](O)[C@H]2O)C=CC1
- octadecanoyl-CoA (MNXM1104352; chebi:57394), C39H66N7O17P3S, charge -4, SMILES CCCCCCCCCCCCCCCCCC(=O)SCCNC(=O)CCNC(=O)[C@H](O)C(C)(C)COP(=O)([O-])OP(=O)([O-])OC[C@H]1O[C@@H](N2C=NC3=C2N=CN=C3N)[C@H](O)[C@@H]1OP(=O)([O-])[O-]
- H(+) (MNXM1; mnx:PROTON), H, charge 1, SMILES [H+]
- O2 (MNXM735438; chebi:15379), O2, charge 0, SMILES O=O
- (2E)-octadecenoyl-CoA (MNXM1104783; chebi:71412), C39H64N7O17P3S, charge -4, SMILES CCCCCCCCCCCCCCC/C=C/C(=O)SCCNC(=O)CCNC(=O)[C@H](O)C(C)(C)COP(=O)([O-])OP(=O)([O-])OC[C@H]1O[C@@H](N2C=NC3=C2N=CN=C3N)[C@H](O)[C@@H]1OP(=O)([O-])[O-]
- NAD(+) (MNXM8; chebi:57540), C21H26N7O14P2, charge -1, SMILES NC(=O)C1=CC=C[N+]([C@@H]2O[C@H](COP(=O)([O-])OP(=O)([O-])OC[C@H]3O[C@@H](N4C=NC5=C4N=CN=C5N)[C@H](O)[C@@H]3O)[C@@H](O)[C@H]2O)=C1
- H2O (WATER; mnx:WATER), H2O, charge 0, SMILES [H]O[H]

The same reaction in each source database:
- BiGG: 2 H2O H2O + Nicotinamide adenine dinucleotide + Trans-Octadec-2-enoyl-CoA = H+ + Nicotinamide adenine dinucleotide - reduced + O2 O2 + Stearoyl-CoA (n-C18:0CoA)
- VMH: O2 + h + Nicotinamide adenine dinucleotide - reduced + Stearoyl-CoA (n-C18:0CoA) => 2 Water + Nicotinamide adenine dinucleotide + trans-Octadec-2-enoyl-CoA

Names: Stearoyl-CoA desaturase (n-C18:0CoA -> n-C18:1CoA)

Source identifiers: BiGG DESAT18_5, VMH DESAT18_5
MetaNetX MNXR97245
